Celf3 (MGI:MGI:1926034)
GO-CAM causal activity model. Organism: Mus musculus.

Annotated activities:
- Celf3 has 7SK snRNA binding; input Rn7sk [PMID 25145264]
- Celf3 has RNA binding; input Miat [PMID 25145264]
- Celf3 has RNA binding; input Rn7sk [PMID 25145264]
- Celf3 has RNA binding; input Malat1 [PMID 25145264]
- Celf3 acts causally upstream of or within nuclear body organization [PMID 25145264]
- Celf3 acts causally upstream of or within lncRNA transcription (input Miat) [PMID 25145264]
- Celf3 acts causally upstream of or within flagellated sperm motility (occurs in testis) [PMID 17393433]
- Celf3 acts causally upstream of or within spermatogenesis (occurs in testis) [PMID 17393433]
Other statements:
- Celf3 (located in cytoplasm) [PMID 17393433]
- Celf3 (located in nuclear body (part of neuroblast (sensu Vertebrata))) [PMID 25145264]
- Celf3 (located in nucleus) [PMID 25145264]